Pathway: isopentenyl diphosphate biosynthesis via DXP pathway
Organism: Pectobacterium carotovorum subsp. carotovorum (strain PC1)

Class: Isoprenoid biosynthesis

Sub-pathway: isopentenyl diphosphate from 1-deoxy-D-xylulose 5-phosphate
Step 1 of 6: 1-deoxy-D-xylulose 5-phosphate reductoisomerase, gene dxr (PC1_0945), UniProt C6DAI7, EC 1.1.1.267
  1-deoxy-D-xylulose 5-phosphate + NADPH + H(+) => 2-C-methyl-D-erythritol 4-phosphate + NADP(+) [RHEA:13717]
  Cofactors: Mg(2+), Mn(2+)
  Function: Catalyzes the NADPH-dependent rearrangement and reduction of 1-deoxy-D-xylulose-5-phosphate (DXP) to 2-C-methyl-D-erythritol 4-phosphate (MEP).
  Evidence for the pathway: by sequence model
Step 2 of 6: 2-C-methyl-D-erythritol 4-phosphate cytidylyltransferase, gene ispD (PC1_3353), UniProt C6DDG2, EC 2.7.7.60
  2-C-methyl-D-erythritol 4-phosphate + CTP + H(+) = 4-CDP-2-C-methyl-D-erythritol + diphosphate [RHEA:13429]
  Evidence for the pathway: by sequence model
Step 3 of 6: 4-diphosphocytidyl-2-C-methyl-D-erythritol kinase, gene ispE (PC1_2117), UniProt C6DHY4, EC 2.7.1.148
  4-CDP-2-C-methyl-D-erythritol + ATP = 4-CDP-2-C-methyl-D-erythritol 2-phosphate + ADP + H(+) [RHEA:18437]
  Evidence for the pathway: by sequence model
Step 4 of 6: 2-C-methyl-D-erythritol 2,4-cyclodiphosphate synthase, gene ispF (PC1_3352), UniProt C6DDG1, EC 4.6.1.12
  4-CDP-2-C-methyl-D-erythritol 2-phosphate = 2-C-methyl-D-erythritol 2,4-cyclic diphosphate + CMP [RHEA:23864]
  Cofactors: a divalent metal cation
  Function: Involved in the biosynthesis of isopentenyl diphosphate (IPP) and dimethylallyl diphosphate (DMAPP), two major building blocks of isoprenoid compounds. Catalyzes the conversion of 4-diphosphocytidyl-2-C-methyl-D-erythritol 2-phosphate (CDP-ME2P) to 2-C-methyl-D-erythritol 2,4-cyclodiphosphate (ME-CPP) with a corresponding release of cytidine 5-monophosphate (CMP).
  Evidence for the pathway: by sequence model
Step 5 of 6: 4-hydroxy-3-methylbut-2-en-1-yl diphosphate synthase (flavodoxin), gene ispG (PC1_3014), UniProt C6DBH4, EC 1.17.7.3
  (2E)-4-hydroxy-3-methylbut-2-enyl diphosphate + oxidized [flavodoxin] + H2O + 2 H(+) = 2-C-methyl-D-erythritol 2,4-cyclic diphosphate + reduced [flavodoxin] [RHEA:43604]
  Cofactors: [4Fe-4S] cluster
  Function: Converts 2C-methyl-D-erythritol 2,4-cyclodiphosphate (ME-2,4cPP) into 1-hydroxy-2-methyl-2-(E)-butenyl 4-diphosphate.
  Evidence for the pathway: by sequence model
Step 6 of 6: 4-hydroxy-3-methylbut-2-enyl diphosphate reductase, gene ispH (PC1_3650), UniProt C6DF01, EC 1.17.7.4
  isopentenyl diphosphate + 2 oxidized [2Fe-2S]-[ferredoxin] + H2O = (2E)-4-hydroxy-3-methylbut-2-enyl diphosphate + 2 reduced [2Fe-2S]-[ferredoxin] + 2 H(+) [RHEA:24488]
  dimethylallyl diphosphate + 2 oxidized [2Fe-2S]-[ferredoxin] + H2O = (2E)-4-hydroxy-3-methylbut-2-enyl diphosphate + 2 reduced [2Fe-2S]-[ferredoxin] + 2 H(+) [RHEA:24825]
  Cofactors: [4Fe-4S] cluster
  Function: Catalyzes the conversion of 1-hydroxy-2-methyl-2-(E)-butenyl 4-diphosphate (HMBPP) into a mixture of isopentenyl diphosphate (IPP) and dimethylallyl diphosphate (DMAPP). Acts in the terminal step of the DOXP/MEP pathway for isoprenoid precursor biosynthesis.
  Evidence for the pathway: by sequence model
